Organism: Homo sapiens

Regulation collected from pathway and interaction resources:
- Binding partners, no direction known: FBXW7 [HPRD, SPIKE; PMID 16169070, 17145710]

Intercellular roles and location: intracellular

Target: WDR97
Identifier: A6NE52
Protein name: WD repeat-containing protein 97